ADCK3: innate immunity interactions
Curated in InnateDB. Organism: Homo sapiens.

- Complex of 15 interactors (physical association). anti tag coimmunoprecipitation, epithelial cell, embryonic kidney cell line, PMID 21903422
- Complex of 17 interactors (physical association). anti tag coimmunoprecipitation, epithelial cell, embryonic kidney cell line, PMID 21903422